MNXR184408: reaction in the MetaNetX namespace

Reaction: CO2 (MNXM13) + n-Acetyl-n-2-keto-compounds (MNXM744386) = H(+) (MNXM1) + pyruvate (MNXM23) + Unsaturated-carbonyl-compounds (MNXM744254)
Mass and charge balanced.
Compounds:
- CO2 (MNXM13; chebi:16526), CO2, charge 0, SMILES O=C=O
- n-Acetyl-n-2-keto-compounds (MNXM744386; seedM:cpd37221), C5H6O2*2, charge 0, SMILES [*]C(=O)C[C@H]([*])C(C)=O
- H(+) (MNXM1; mnx:PROTON), H, charge 1, SMILES [H+]
- pyruvate (MNXM23; chebi:15361), C3H3O3, charge -1, SMILES CC(=O)C(=O)[O-]
- Unsaturated-carbonyl-compounds (MNXM744254; seedM:cpd36553), C3H2O*2, charge 0, SMILES [*]/C=C/C([*])=O

The same reaction in each source database:
- ModelSEED rxn42082: Pyruvate + H+ + Unsaturated-carbonyl-compounds = CO2 + n-Acetyl-n-2-keto-compounds
